Pathway figure: MiR-4454/GNL3L/NFKB pathway
Paper: Chemoresistance-Associated Silencing of miR-4454 Promotes Colorectal Cancer Aggression through the GNL3L and NF-κB Pathway. Thetchinamoorthy Kannathasan, et al. Cancers (Basel). 2020 May;12(5):1231. PMC7281507, F9
Candidate Homo sapiens genes, from OCR of the figure and alias matching: GNL3L, NFKB1, NFKB2, REL, RELA, RELB

Caption: Schematic representation of the miR-4454/GNL3L/NFκB pathway.
